Signaling events mediated by HDAC Class II
Source: NCI Pathway Interaction Database, through Pathway Commons. Organism: Homo sapiens.
Pathway Commons derived these pairs by rule from the database's reactions. Any PMIDs belong to those reactions, and may not test the pair.

Binary relations derived from the pathway's reactions:
- CAMK4 changes the state of HDAC4, SRF [PMID 12663674].
- GRK2 changes the state of GNB1, GNG2, HDAC5 [PMID 16221676].
- Each of HDAC11, HDAC4, HDAC5, HDAC6, HDAC7 changes the state of H2AC20, H2BC21, H3C13, H3C14, H3C15, H4C1, H4C11, H4C12, H4C13, H4C14, H4C15, H4C16, H4C2, H4C3, H4C4, H4C5, H4C6, H4C8, H4C9.
- HDAC3 changes the state of H2AC20, H2BC21, H3C13, H3C14, H3C15, H4C1, H4C11, H4C12, H4C13, H4C14, H4C15, H4C16, H4C2, H4C3, H4C4, H4C5, H4C6, H4C8, H4C9 [PMID 8843877, 9139820, 9150135, 9150137, 9651585, 9790534 and 56 more]; HDAC4, MEF2C [PMID 16166628].
- NCOR2 changes the state of HDAC4, MEF2C [PMID 16166628].
- Each of NUP153, NUP210, NUP214, NUP62, RANBP2 changes the state of HDAC4 [PMID 12032081, 18691969]; RAN [PMID 8113738, 9214382, 9512417, 9660920, 9837918, 10454574 and 22 more]; SUMO1 [PMID 10892746, 11960997, 12032081, 12393750]; XPO1 [PMID 8113738, 9837918, 10454574, 11124902, 11231581, 11289803 and 8 more].
- RANGAP1 changes the state of HDAC4 [PMID 12032081]; RAN [PMID 7878053, 10454574, 11231159, 11960997, 12032081, 12393750]; SUMO1 [PMID 10892746, 11960997, 12032081, 12393750]; XPO1 [PMID 10454574, 11960997, 12032081, 12393750].
- UBE2I changes the state of HDAC4 [PMID 12032081, 16166628]; MEF2C [PMID 16166628]; RAN, XPO1 [PMID 10454574, 11960997, 12032081, 12393750]; SUMO1 [PMID 10892746, 11960997, 12032081, 12393750].
- Each of NUP153, NUP210, NUP214, NUP62, RANBP2 controls transport of HDAC4; RAN [PMID 8113738, 9214382, 9512417, 9660920, 9837918, 11124902 and 18 more]; XPO1 [PMID 8113738, 9837918, 11124902, 11231581, 11289803, 11451485 and 4 more].
- Found in complexes with one another: H2AC20, H2BC21, H3C13, H4C1 [PMID 12786946, 14681455, 26694698].
- Found in complexes with one another: H2AC20, H2BC21, H3C14, H4C11 [PMID 12786946, 14681455, 26694698].
- Found in complexes with one another: H2AC20, H2BC21, H3C15, H4C12 [PMID 12786946, 14681455, 26694698].
- Found in complexes with one another: H2AC20, H2BC21, H3C13, H4C13 [PMID 12786946, 14681455, 26694698].
- Found in complexes with one another: H2AC20, H2BC21, H3C13, H4C14 [PMID 12786946, 14681455, 26694698].
- Found in complexes with one another: H2AC20, H2BC21, H3C13, H4C15 [PMID 12786946, 14681455, 26694698].
- Found in complexes with one another: H2AC20, H2BC21, H3C13, H4C16 [PMID 12786946, 14681455, 26694698].
- Found in complexes with one another: H2AC20, H2BC21, H3C13, H4C2 [PMID 12786946, 14681455, 26694698].
- Found in complexes with one another: H2AC20, H2BC21, H3C13, H4C3 [PMID 12786946, 14681455, 26694698].
- Found in complexes with one another: H2AC20, H2BC21, H3C13, H4C4 [PMID 12786946, 14681455, 26694698].
- Found in complexes with one another: H2AC20, H2BC21, H3C13, H4C5 [PMID 12786946, 14681455, 26694698].
- Found in complexes with one another: H2AC20, H2BC21, H3C13, H4C6 [PMID 12786946, 14681455, 26694698].
- Found in complexes with one another: H2AC20, H2BC21, H3C13, H4C8 [PMID 12786946, 14681455, 26694698].
- Found in complexes with one another: H2AC20, H2BC21, H3C13, H4C9 [PMID 12786946, 14681455, 26694698].
- Found in complexes with one another: H3C13, H4C11 [PMID 14681455, 26694698].
- Found in complexes with one another: H3C13, H4C12 [PMID 14681455, 26694698].
- Found in complexes with one another: H3C14, H4C1 [PMID 14681455, 26694698].
- Found in complexes with one another: H3C14, H4C12 [PMID 14681455, 26694698].
- Found in complexes with one another: H3C14, H4C13 [PMID 14681455, 26694698].
- Found in complexes with one another: H3C14, H4C14 [PMID 14681455, 26694698].
- Found in complexes with one another: H3C14, H4C15 [PMID 14681455, 26694698].
- Found in complexes with one another: H3C14, H4C16 [PMID 14681455, 26694698].
- Found in complexes with one another: H3C14, H4C2 [PMID 14681455, 26694698].
- Found in complexes with one another: H3C14, H4C3 [PMID 14681455, 26694698].
- Found in complexes with one another: H3C14, H4C4 [PMID 14681455, 26694698].
- Found in complexes with one another: H3C14, H4C5 [PMID 14681455, 26694698].
- Found in complexes with one another: H3C14, H4C6 [PMID 14681455, 26694698].
- Found in complexes with one another: H3C14, H4C8 [PMID 14681455, 26694698].
- Found in complexes with one another: H3C14, H4C9 [PMID 14681455, 26694698].
- Found in complexes with one another: H3C15, H4C1 [PMID 14681455, 26694698].
- Found in complexes with one another: H3C15, H4C11 [PMID 14681455, 26694698].
- Found in complexes with one another: H3C15, H4C13 [PMID 14681455, 26694698].
- Found in complexes with one another: H3C15, H4C14 [PMID 14681455, 26694698].
- Found in complexes with one another: H3C15, H4C15 [PMID 14681455, 26694698].
- Found in complexes with one another: H3C15, H4C16 [PMID 14681455, 26694698].
- Found in complexes with one another: H3C15, H4C2 [PMID 14681455, 26694698].
- Found in complexes with one another: H3C15, H4C3 [PMID 14681455, 26694698].
- Found in complexes with one another: H3C15, H4C4 [PMID 14681455, 26694698].
- Found in complexes with one another: H3C15, H4C5 [PMID 14681455, 26694698].
- Found in complexes with one another: H3C15, H4C6 [PMID 14681455, 26694698].
- Found in complexes with one another: H3C15, H4C8 [PMID 14681455, 26694698].
- Found in complexes with one another: H3C15, H4C9 [PMID 14681455, 26694698].
- Found in complexes with one another: HDAC3, HDAC4, NCOR2 [PMID 10809664, 10944117, 11013263, 12628926, 26663086].
- Found in complexes with one another: HDAC4, RAN, XPO1 [PMID 10209022, 10786834].
- Found in complexes with one another: HDAC4, SUMO1, UBE2I [PMID 24174529].
- Found in complexes with one another: ANKRA2, HDAC4.
- Found in complexes with one another: CAMK2A, HDAC4.
- Found in complexes with one another: ESR1, HDAC4.
- Found in complexes with one another: GATA1, HDAC4.
- Found in complexes with one another: HDAC4, MEF2C.
- Found in complexes with one another: HDAC4, RFXANK.
- Found in complexes with one another: HDAC4, SRF.
- Found in complexes with one another: HDAC4, YWHAB.
- Found in complexes with one another: HDAC4, YWHAE.
- Found in complexes with one another: BCL6, BCOR, HDAC5 [PMID 11929873].
- Found in complexes with one another: GNB1, GNG2, HDAC5 [PMID 7972043, 9238069, 10518015, 15782186, 16099817, 16221676 and 2 more].
- Found in complexes with one another: ANKRA2, HDAC5.
- Found in complexes with one another: GATA1, HDAC5.
- Found in complexes with one another: GATA2, HDAC5.
- Found in complexes with one another: HDAC5, RFXANK.
- Found in complexes with one another: HDAC5, YWHAB.
- Found in complexes with one another: HDAC5, YWHAE.
- Found in complexes with one another: NUP153, NUP210, NUP214, NUP62, RANBP2, RANGAP1, SUMO1, UBE2I [PMID 12791264, 14681455, 22194619, 22464730, 23090414, 24315095 and 6 more].
- Found in complexes with one another: HDAC6, HSP90AA1, NR3C1.
- Found in complexes with one another: HDAC6, TUBA1B, TUBB2A.
- Found in complexes with one another: HDAC11, HDAC6.
- Found in complexes with one another: HDAC3, HDAC7.

Genes (56): ANKRA2, BCL6, BCOR, CAMK2A, CAMK4, ESR1, GATA1, GATA2, GNB1, GNG2, GRK2, H2AC20, H2BC21, H3C13, H3C14, H3C15, H4C1, H4C11, H4C12, H4C13, H4C14, H4C15, H4C16, H4C2, H4C3, H4C4, H4C5, H4C6, H4C8, H4C9, HDAC11, HDAC3, HDAC4, HDAC5, HDAC6, HDAC7, HSP90AA1, MEF2C, NCOR2, NR3C1, NUP153, NUP210, NUP214, NUP62, RAN, RANBP2, RANGAP1, RFXANK, SRF, SUMO1, TUBA1B, TUBB2A, UBE2I, XPO1, YWHAB, YWHAE